Relations of Homo sapiens DPY19L1 in Comparative Toxicogenomics Database, through Pathway Commons
Gene-to-gene relations here were derived automatically, often by joining two papers through a shared chemical. They need not mean that one gene acts on the other.

DPY19L1 has its expression controlled by NOG [PMID 27188386].
DPY19L1 is affected by 2,2',4,4'-Tetrabromodiphenyl ether [PMID 19095052]; 2,3,7,8-tetrachlorodibenzodioxine [PMID 22574217]; Bisphenol B [PMID 34186270]; CGP 52608 [PMID 28238834]; N(alpha)-methyl-L-tryptophan [PMID 31054353]; T-2 toxin [PMID 31299295, 31863870]; aflatoxin B1 [PMID 27153756]; aflatoxin M1 [PMID 30928695]; aristolochic acid A [PMID 33212167]; bilirubin IXalpha [PMID 20196124]; bisphenol A [PMID 31601247]; bisphenol F [PMID 34186270]; butanal [PMID 26079696]; cadmium atom [PMID 35301059]; calcitriol [PMID 16002434]; cisplatin [PMID 27392435, 27594783]; coumestrol [PMID 19167446]; dorsomorphin [PMID 27188386]; formaldehyde [PMID 23649840]; fulvestrant [PMID 31601247]; ivermectin [PMID 32959892]; nickel atom [PMID 25583101]; ochratoxin A [PMID 22124623]; sunitinib [PMID 31533062]; tert-butyl hydroperoxide [PMID 15336504].
DPY19L1 is affected by trichostatin A [PMID 26272509, 27188386]; valproic acid [PMID 17292431, 23179753, 24383497, 25979313, 26272509, 27188386 and 1 more]; vorinostat [PMID 26272509, 27188386].
DPY19L1 is in a complex with RORA.